Type: microRNA
Organism: Homo sapiens

Targets:
1. [this microRNA] destabilizes ZEB1 by post transcriptional regulation. PMID 18376396
2. [this microRNA] destabilizes ZEB2 by post transcriptional regulation. PMID 18376396

Regulator: hsa-miR-200c-3p
Identifier: URS0000192F9C_9606